# HES1
Organism: Homo sapiens
Identifier: Q14469
Protein name: Transcription factor HES-1

Regulation collected from pathway and interaction resources:
1. NOTCH1 (Neurogenic locus notch homolog protein 1) activates HES1 [ACSN, SPIKE, Wang; PMID 16039586, 17143292, 19000719, 19619488, 23343194, 18495817]
2. HES6 (Transcription cofactor HES-6) inhibits HES1 [BioGRID, Cui2007, HPRD, NetPath, Wang; PMID 17868320, 10851137]
3. PRKCA (Protein kinase C alpha type) inhibits HES1 [HPRD, NetworKIN, PhosphoPoint, PhosphoSite, SIGNOR, iPTMnet, phosphoELM; PMID 9389649, 17570479]
4. RBPJ (Recombining binding protein suppressor of hairless) activates HES1 [BioGRID, SIGNOR, Wang; PMID 19866488, 10520600]
5. GNAO1 (Guanine nucleotide-binding protein G(o) subunit alpha) inhibits HES1 [SIGNOR; PMID 39580518]
6. JAK2 (Tyrosine-protein kinase JAK2) acts on HES1 [HPRD, NetPath, PhosphoPoint, SPIKE, Wang; PMID 15156153]
7. WNT1 (Proto-oncogene Wnt-1) activates HES1 [SPIKE; PMID 18495817]
8. Signalling regulators without a cited paper, each activates HES1: ATF2, ATR, BTK, CAMK2D, CDK5, CDK7, CHEK1, EP300, FGFR4, JUN, MAML1, MAML2, RBPJL [Wang]
9. Signalling regulators without a cited paper, each inhibits HES1: HDAC1, NCOR1, NCOR2, SPEN, TP63, TWIST1 [Wang]
10. Signalling regulators without a cited paper, each acts on HES1: PRKCB, PRKCD, PRKCE, PRKCG [HPRD, PhosphoSite, phosphoELM]
11. HES1 (Transcription factor HES-1) induces transcription of HES1 [ExTRI, Pavlidis2021; PMID 10066785, 12682059, 14722248, 15110721, 15536134, 16916793, 18852286, 19109490, 19124651, 19321451, 21205878, 22167192, 22172337, 23267012, 23990620, 24185616, 9570134]
12. NOTCH1 (Neurogenic locus notch homolog protein 1) induces transcription of HES1 [GOA, KEGG, Pavlidis2021, SIGNOR, TFactS; PMID 10066785, 10205173, 10520600, 10933396, 11120788, 11741889, 11866432, 12814948, 15546612, 16869730, 19165418, 20007915, 21956839, 7566092, 9819428]
13. RBPJ (Recombining binding protein suppressor of hairless) induces transcription of HES1 [DoRothEA-A, ExTRI, GOA, KEGG, KEGG-MEDICUS, Pavlidis2021, SIGNOR, TFactS, DoRothEA confidence A; PMID 10066785, 10205173, 10520600, 10933396, 11120788, 11866432, 12814948, 17611704, 21311046, 22718343, 7566092, 9819428]
14. IKZF1 (DNA-binding protein Ikaros) represses transcription of HES1 [ExTRI, NTNU.Curated; PMID 16354692, 18852286, 23990620]
15. PAX3 (Paired box protein Pax-3) induces transcription of HES1 [ExTRI, Pavlidis2021; PMID 18308300, 20833714, 21169561]
16. GLI1 (Transcription activator GLI1) induces transcription of HES1 [TFactS; PMID 17873912, 19095649]
17. HIF1A (Hypoxia-inducible factor 1-alpha) induces transcription of HES1 [ExTRI, Pavlidis2021; PMID 20010940, 28602625]
18. ID2 (DNA-binding protein inhibitor ID-2) represses transcription of HES1 [GOA, Pavlidis2021; PMID 17681138, 19109490]
19. MYC (Myc proto-oncogene protein) induces transcription of HES1 [ExTRI, GEREDB, IntAct, KEGG, RegNetwork, TRED, DoRothEA confidence A; PMID 19021144, 20388374]
20. RELA (Transcription factor p65) induces transcription of HES1 [ExTRI, NTNU.Curated, TRRUST, DoRothEA confidence D; PMID 11884528, 17876798]
21. SOX9 (Transcription factor SOX-9) induces transcription of HES1 [ExTRI, NTNU.Curated, Pavlidis2021, ReMap, TRRUST, DoRothEA confidence A; PMID 17267606, 19322650]
22. AR (Androgen receptor) regulates transcription of HES1 [DoRothEA-reviews, HOCOMOCO, RegNetwork, TRED, DoRothEA confidence A; PMID 17721441]
23. ASCL1 (Achaete-scute homolog 1) induces transcription of HES1 [Pavlidis2021; PMID 19191219]
24. CREB1 (Cyclic AMP-responsive element-binding protein 1) induces transcription of HES1 [SIGNOR; PMID 14614508]
25. CTNNB1 (Catenin beta-1) induces transcription of HES1 [Pavlidis2021; PMID 21956839]
26. FOXP3 (Forkhead box protein P3) regulates transcription of HES1 [HTRIdb; PMID 20554955]
27. GLI2 (Transcription activator GLI2) induces transcription of HES1 [ExTRI, NTNU.Curated; PMID 19124651]
28. HDAC1 (Histone deacetylase 1) represses transcription of HES1 [SIGNOR; PMID 18762022]
29. HEYL (Hairy/enhancer-of-split related with YRPW motif-like protein) represses transcription of HES1 [ExTRI, NTNU.Curated; PMID 21259317]
30. ID3 (DNA-binding protein inhibitor ID-3) induces transcription of HES1 [GOA; PMID 17681138]
31. JUN (Transcription factor Jun) represses transcription of HES1 [NTNU.Curated; PMID 11893774]
32. LMO3 (LIM domain only protein 3) represses transcription of HES1 [SIGNOR, TRRUST; PMID 21573214]
33. MAML1 (Mastermind-like protein 1) induces transcription of HES1 [Pavlidis2021; PMID 26225565]
34. MAML2 (Mastermind-like protein 2) induces transcription of HES1 [SIGNOR; PMID 12386158]
35. MYT1L (Myelin transcription factor 1-like protein) represses transcription of HES1 [SIGNOR; PMID 28379941]
36. NANOG (Homeobox protein NANOG) induces transcription of HES1 [ExTRI, NTNU.Curated; PMID 17611704]
37. NFIA (Nuclear factor 1 A-type) represses transcription of HES1 [ExTRI, Pavlidis2021; PMID 20610746]
38. NFKB1 (Nuclear factor NF-kappa-B p105 subunit) induces transcription of HES1 [TRRUST, DoRothEA confidence D; PMID 17876798]
39. NFKB2 (Nuclear factor NF-kappa-B p100 subunit) induces transcription of HES1 [ExTRI, KEGG; PMID 24892805]
40. NHLH2 (Helix-loop-helix protein 2) represses transcription of HES1 [SIGNOR, TRRUST, DoRothEA confidence D; PMID 21573214]
41. NOTCH1+NOTCH2+RBPJ complex induces transcription of HES1 [SIGNOR; PMID 7566092]
42. NOTCH1+NOTCH3+RBPJ complex induces transcription of HES1 [SIGNOR; PMID 7566092]
43. NOTCH1+NOTCH4+RBPJ complex induces transcription of HES1 [SIGNOR; PMID 7566092]
44. NOTCH1+RBPJ complex induces transcription of HES1 [SIGNOR; PMID 7566092]
45. NOTCH3 (Neurogenic locus notch homolog protein 3) represses transcription of HES1 [TRRUST; PMID 22117196]
46. NR3C1 (Glucocorticoid receptor) represses transcription of HES1 [ENCODE-proximal, ExTRI, GEREDB, NTNU.Curated; PMID 18762022]
47. PITX1 (Pituitary homeobox 1) represses transcription of HES1 [TRRUST, DoRothEA confidence D; PMID 21425961]
48. RUNX3 (Runt-related transcription factor 3) represses transcription of HES1 [TRRUST, DoRothEA confidence D; PMID 19800882]
49. SMAD2 (SMAD family member 2) induces transcription of HES1 [ExTRI, NTNU.Curated; PMID 17981798]
50. SMAD3 (SMAD family member 3) induces transcription of HES1 [ExTRI, NTNU.Curated; PMID 17981798]
51. SNW1 (SNW domain-containing protein 1) induces transcription of HES1 [TRRUST; PMID 15546612]
52. SOX1 (Transcription factor SOX-1) represses transcription of HES1 [ExTRI, NTNU.Curated; PMID 15110721]
53. hsa-miR-199b-5p targets the mRNA of HES1 [miR2Disease, miRTarBase; PMID 19308264, 23354452]
54. hsa-miR-23a-3p targets the mRNA of HES1 [miRTarBase, miRecords; PMID 12808467, 15066185]
55. hsa-miR-9-3p targets the mRNA of HES1 [miRTarBase; PMID 27426040, 34055767]
56. hsa-miR-145-3p targets the mRNA of HES1 [miRTarBase; PMID 32588730]
57. hsa-miR-34a targets the mRNA of HES1 [ncRDeathDB; PMID 22438124]
58. hsa-miR-34a* targets the mRNA of HES1 [ncRDeathDB; PMID 22438124]
59. Small molecules without a cited paper, each acts on HES1: 444795 [CancerDrugsDB]
60. H19 acts on HES1 [ncRDeathDB; PMID 23711233]
61. Phosphorylation at Ser37 by PRKCA [HPRD, KEA, PhosphoSite, SIGNOR, phosphoELM; PMID 17570479, 9389649]; PRKCB [HPRD, PhosphoSite, phosphoELM]; PRKCG [HPRD, PhosphoSite, phosphoELM]; PRKCD [HPRD, PhosphoSite, phosphoELM]; PRKCE [HPRD, PhosphoSite, phosphoELM]
62. Phosphorylation at Ser38 by PRKCA [HPRD, KEA, PhosphoSite, SIGNOR, phosphoELM; PMID 17570479, 9389649]; PRKCB [HPRD, PhosphoSite, phosphoELM]; PRKCG [HPRD, PhosphoSite, phosphoELM]; PRKCD [HPRD, PhosphoSite, phosphoELM]; PRKCE [HPRD, PhosphoSite, phosphoELM]
63. Binding partners, no direction known: CCND1 [KEGG]; CDK1 [KEGG]; ERBB2 [KEGG]; FANCA [HPRD, Lit-BM-17, Wang; PMID 18550849]; FANCE [HPRD, Wang; PMID 18550849]; FANCF [HPRD, Lit-BM-17, Wang; PMID 18550849]; FANCG [HPRD, Lit-BM-17, SPIKE, Wang; PMID 18550849]; FANCL [HPRD, Lit-BM-17, Wang; PMID 18550849]; GTF2F2 [Cui2007, Wang]; HES1 [HINT, NetPath; PMID 24403087, 35640677, 10851137, 11486045, 15156153]; HEY2 [Cui2007, HPRD, NetPath, SPIKE, Wang; PMID 11486045]; ID1 [Cui2007, HPRD, NetPath, SPIKE, Wang; PMID 11756408, 10022839]; ID2 [Cui2007, HPRD, NetPath, SPIKE, Wang; PMID 11756408]; ID3 [Cui2007, HPRD, NetPath, SPIKE, Wang; PMID 11756408]; ID4 [Cui2007, HPRD, NetPath, SPIKE, Wang; PMID 11756408]; PLSCR1 [Cui2007, Wang]; RBPJL [KEGG]; SIRT1 [HPRD, InnateDB; PMID 12535671]; SLC12A9 [KEGG]

Intercellular roles and location: intracellular
SIGNOR pathways: Acute Myeloid Leukemia; NOTCH Signaling; Retinoic acid Signaling
NetPath pathways: Inhibitor of differentiation (ID); Notch